Illustration of the 2,4-D degradation pathway in R
In Situ Exposure to Low Herbicide Concentrations Affects Microbial Population Composition and Catabolic Gene Frequency in an Aerobic Shallow Aquifer. Julia R. de Lipthay, et al. Appl Environ Microbiol. 2003 Jan;69(1):461-467. PMC152397, F1

Illustration of the 2,4-D degradation pathway in R. eutropha JMP134, the archetype 2,4-D degrader (). The catabolic genes tfdA, tfdB, and tfdC were originally discovered in strain JMP134 and encode a 2,4-D/2-oxoglutarate dioxygenase, a chlorophenol hydroxylase, and a chlorocatechol 1,2-dioxygenase, respectively (, ). Other tfd genes are involved in the further transformation to products of the tricarboxylic acid cycle ().
